microRNA: bta-miR-26a
Species: Bos taurus
Database: miRTarBase
Content: experimentally tested microRNA to target interactions; genes are those of the organism named

Repressed targets with strong evidence (1):
- PCK1 (phosphoenolpyruvate carboxykinase 1): Luciferase reporter assay, qRT-PCR, Western blot; PMID 26725319
